A KEGG ortholog group

Pathways:
Lysosome (map04142)

Functional classification:
KEGG Orthology (KO) > Brite Hierarchies > Protein families: genetic information processing > DNA repair and recombination proteins
DNA repair and recombination proteins > Eukaryotic type > DSBR (double strand breaks repair) > HR (homologous recombination) > AP-5 complex

This ortholog is AP-5 complex subunit sigma-1.
KEGG ortholog K19024
Symbol: AP5S1

Genes in model organisms:
Homo sapiens (human): AP5S1
Mus musculus (house mouse): Ap5s1
Rattus norvegicus (rat): Ap5s1
Danio rerio (zebrafish): ap5s1

References:
Slabicki M et al. A genome-scale DNA repair RNAi screen identifies SPG48 as a novel gene associated with hereditary spastic paraplegia. PLoS Biol 8:e1000408 (2010) doi:10.1371/journal.pbio.1000408
Hirst J et al. The fifth adaptor protein complex. PLoS Biol 9:e1001170 (2011) doi:10.1371/journal.pbio.1001170
